MNXR190724: atrazine chlorohydrolase

Reaction: Hydroxyatrazine + chloride = Atrazine + H2O
Not balanced or not checked.
Compounds:
- Hydroxyatrazine (MNXM1102009; biggM:hatrz)
- chloride (MNXM735978; chebi:17996), Cl, charge -1, SMILES [Cl-]
- Atrazine (MNXM1102179; biggM:atrz)
- H2O (WATER; mnx:WATER), H2O, charge 0, SMILES [H]O[H]
EC numbers: 3.8.1.8 (atrazine chlorohydrolase)

The same reaction in each source database:
- BiGG ATRZCH: Chloride + H+ + Hydroxyatrazine = H2O H2O + Atrazine
